Organism: Mycobacterium tuberculosis H37Rv
Source: Abasy Atlas

Activated targets (2):
- espB, ESX-1 secretion-associated protein EspB: weak evidence
- PE35, PE family protein PE35: weak evidence

Repressed targets (2):
- Rv3779, transmembrane protein: weak evidence
- Rv3778c, aminotransferase: weak evidence

Targets with no stated sign (2):
- Rv1870c, hypothetical protein: weak evidence
- espA, ESX-1 secretion-associated protein EspA: weak evidence

Regulon: whiB6 regulon
Regulator gene: transcriptional regulator WhiB6
